Data on one enzyme class from the literature (BRENDA) (part 6 of 6)

Application:
- use of recombinant abalone alginate lyase and beta-1,4-endoglucanase for protoplast isolation from Laminaria japonica. In Laminaria japonica blades pretreated with proteinase K and incubated in artificial seawater containing alginate lyase and beta-1,4-endoglucanase, the protoplast number is increased up to 5000000 protoplasts/g fresh weight. These cells are mostly derived from the epidermal layer rather than the cortical layer. Results suggest that at least three enzymes, alginate lyase, cellulase, and protease, are essential for effective protoplast isolation from Laminaria japonica; Haliotis discus hannai [Inoue 2011]
- agriculture (oligosaccharides produced by alginase may act as osmoprotective agents during the plant germination process. The relative root length of Brassica campestris L. increases with the addition of oligosaccharides with reduced degrees of polymerization. The oligosaccharides with lower degree of polymerization-values are effective in reducing the effect of salt stress on the activity of the superoxide dismutase and guaiacol peroxidase, and oligosaccharides with moderate degree of polymerization-values can reduce the increase in lipid peroxidation activities induced by salt stress); Gracilibacillus sp. [Tang 2011]
- biofuel production (Alg17C can be used as the key enzyme to produce alginate monomers in the process of utilizing alginate for biofuels and chemicals production); Saccharophagus degradans [Kim 2012a]
- degradation (enzymatic treatment for 24 hours is sufficient to release all potential glucose from the glucan rich brown seaweed Laminaria digitata); Sphingobacterium multivorum, Sphingomonas sp. A1, Flavobacterium sp. S20 [Manns 2016]
- degradation (enzymatical saccharification of acid pretreated and untreated brown macroalgae, first at pH 7.5, 25°C for 12 h with a blend of recombinant alginate and oligoalginate lyases, then at pH 5.2 using a commercial cellulase cocktail. The use of recombinant alginate lyases and oligoalginate lyases in combination with cellulases increases the release of glucose from untreated seaweed. For saccharification of pretreated algae, only cellulases are needed to achieve high glucose yields); Pseudoalteromonas elyakovii, Microbulbifer sp. 6532A [Ravanal 2017]
- food industry (the KJ-2 polyMG-specific alginate lyase can be used in combination with other alginate lyases for a synergistic saccharification of alginate); Stenotrophomonas maltophilia [Lee 2012]
- industry (alginate lyase is a promising biocatalyst because of its application in saccharification of alginate for the production of renewable biofuels); Flavobacterium sp. [Huang 2013]
- synthesis (Alg17C can be used as the key enzyme to produce alginate monomers in the process of utilizing alginate for biofuels and chemicals production); Saccharophagus degradans [Kim 2012a]
- synthesis (alginate lyase is a promising biocatalyst because of its application in saccharification of alginate for the production of biochemicals. Alg2A can be a good tool for the large-scale preparation of alginate oligosaccharides with high degree of polymerization); Flavobacterium sp. [Huang 2013]

KM (mM):
- 0.48 alginate pH 7.0, 50°C; Flammeovirga sp. NJ-04 [Zhu 2017]
- 0.94 poly(alpha-(1,4)-L-guluronate) pH 7.0, 50°C; Flammeovirga sp. NJ-04 [Zhu 2017]
- 1.42 poly(beta-(1,4)-D-mannuronate) pH 7.0, 50°C; Flammeovirga sp. NJ-04 [Zhu 2017]

Specific activity (µmol/min/mg):
- 1487.6 substrate poly(beta-(1,4)-D-mannuronate), pH 7.0, 50°C; Flammeovirga sp. NJ-04 [Zhu 2017]
- 2604.9 substrate poly(alpha-(1,4)-L-guluronate), pH 7.0, 50°C; Flammeovirga sp. NJ-04 [Zhu 2017]
- 3343.7 substrate alginate, pH 7.0, 50°C; Flammeovirga sp. NJ-04 [Zhu 2017]

Temperature Stability [°C]:
- 50 30 min, more than 80% residual activity; Flammeovirga sp. NJ-04 [Zhu 2017]

kcat (1/s):
- 2.52 poly(beta-(1,4)-D-mannuronate) pH 7.0, 50°C; Flammeovirga sp. NJ-04 [Zhu 2017]
- 3.37 poly(alpha-(1,4)-L-guluronate) pH 7.0, 50°C; Flammeovirga sp. NJ-04 [Zhu 2017]
- 3.86 alginate pH 7.0, 50°C; Flammeovirga sp. NJ-04 [Zhu 2017]

pH Optimum:
- 7; Flammeovirga sp. NJ-04 [Zhu 2017]

kcat/KM (1/mM/s):
- 1.78 poly(beta-(1,4)-D-mannuronate) pH 7.0, 50°C; Flammeovirga sp. NJ-04 [Zhu 2017]
- 3.59 poly(alpha-(1,4)-L-guluronate) pH 7.0, 50°C; Flammeovirga sp. NJ-04 [Zhu 2017]
- 8.03 alginate pH 7.0, 50°C; Flammeovirga sp. NJ-04 [Zhu 2017]

kcat/KM Value [1/(mM*s)]:
- 0.72 (at pH 8.0 and 40°C); Flammeovirga sp. NJ-04 [Zhu 2019]
- 1.73 (at pH 8.0 and 40°C); Flammeovirga sp. NJ-04 [Zhu 2019]
- 2.97 (at pH 8.0 and 40°C); Flammeovirga sp. NJ-04 [Zhu 2019]
- 4.83 (at pH 8.0 and 40°C); Flammeovirga sp. NJ-04 [Zhu 2019]

Enzyme: EC 4.2.2.11: guluronate-specific alginate lyase.
Names used:
- A1m; Agarivorans sp. [Coulson-Thomas 2008]
- A9mC; Vibrio sp. [Uchimura 2010]
- A9mL; Vibrio sp. [Uchimura 2010]
- A9mT; Vibrio sp. [Uchimura 2010]
- Alg17C; Saccharophagus degradans [Kim 2012a, Park 2014]
- Alg2A; Flavobacterium sp., Sphingobacterium multivorum, Flavobacterium sp. S20 [Huang 2013, Manns 2016]
- Alg7D; Saccharophagus degradans [Kim 2012b]
- AlgB; Vibrio sp. W13, Flammeovirga sp. NJ-04 [Zhu 2015, Zhu 2019]
- alginate (poly-alpha-L-guluronate) lyase; Corynebacterium sp. [Osawa 2005]
- alginate lyase; Agarivorans sp., Stenotrophomonas maltophilia, Saccharophagus degradans, Vibrio sp., Flavobacterium sp., Flammeovirga sp. NJ-04 [Coulson-Thomas 2008, Lee 2012, Kim 2012b, Wang 2013, Park 2014, Huang 2013, Zhu 2019]
- alginate lyase (A1-II and its homologue A1-II'); Sphingomonas sp. [Yamasaki 2005]
- AlgL; Pseudomonas aeruginosa [Farrell 2012]
- AlgL5; Flammeovirga sp. MY04 [Han 2016]
- AlgMytC; Saccharophagus sp. Myt-1 [Sakatoku 2013]
- alkaliphilic alginate lyase; Saccharophagus sp. Myt-1 [Sakatoku 2013]
- ALY; Pseudoalteromonas elyakovii [Ravanal 2017]
- Aly-SJ02; Pseudoalteromonas sp. [Li 2011c]
- Aly1; Pseudomonas sp., Flammeovirga sp. MY04 [Kam 2011, Cheng 2017]
- Aly5; Flammeovirga sp. MY04 [Han 2016]
- AlyA; Pseudoalteromonas atlantica, Klebsiella pneumoniae, Isoptericola halotolerans [Matsushima 2010, Tondervik 2010, Zhu 2018b]
- AlyA1PL7; Zobellia galactanivorans [Thomas 2013]
- AlyA5; Zobellia galactanivorans [Thomas 2013]
- AlyD; Vibrio splendidus [Badur 2015]
- AlyDW11; uncultured bacterium [Sim 2012]
- AlyE; Vibrio splendidus [Badur 2015]
- AlyQ; Persicobacter sp. CCB-QB2 [Sim 2017]
- AlyV5; Vibrio sp. [Wang 2013]
- AXE80_11190; Wenyingzhuangia fucanilytica [Pei 2019]
- endo-type alginate lyase; Saccharophagus degradans [Kim 2012b]
- KJ-2 alginate lyase; Stenotrophomonas maltophilia [Lee 2012]
- M block-specific lyase; Flammeovirga sp. NJ-04 [Zhu 2019]
- Oal17A; Vibrio sp. W13 [Yu 2018]
- oligoalginate lyase; Haliotis discus hannai [Inoue 2011]
- polyM lyase; Flammeovirga sp. NJ-04 [Zhu 2019]
- polyMG-specific alginate lyase; Stenotrophomonas maltophilia [Lee 2012]
- V12B01_09446; Vibrio splendidus [Badur 2015]
- V12B01_24274; Vibrio splendidus [Badur 2015]
- WP_053404615 (locus name); Persicobacter sp. CCB-QB2 [Sim 2017]
- xadAly7B; Wenyingzhuangia fucanilytica [Pei 2019]

References:
[Yamasaki 2005] Yamasaki, M.; Ogura, K.; Moriwaki, S.; Hashimoto, W.; Murata, K.; Mikami, B. Crystallization and preliminary X-ray analysis of alginate lyases A1-II and A1-II' from Sphingomonas sp. A1 (2005), Acta Crystallogr. Sect. F, 61, 288-290.
[Osawa 2005] Osawa, T.; Matsubara, Y.; Muramatsu, T.; Kimura, M.; Kakuta, Y. Crystal structure of the alginate (poly alpha-l-guluronate) lyase from Corynebacterium sp. at 1.2 A resolution (2005), J. Mol. Biol., 345, 1111-1118.
[Coulson-Thomas 2008] Coulson-Thomas, Y.M.; Coulson-Thomas, V.J.; Filippo, T.R.; Mortara, R.A.; da Silveira, R.B.; Nader, H.B.; Porcionatto, M.A. Adult bone marrow-derived mononuclear cells expressing chondroitinase AC transplanted into CNS injury sites promote local brain chondroitin sulphate degradation (2008), J. Neurosci. Methods, 171, 19-29.
[Matsushima 2010] Matsushima, R.; Danno, H.; Uchida, M.; Ishihara, K.; Suzuki, T.; Kaneniwa, M.; Ohtsubo, Y.; Nagata, Y.; Tsuda, M. Analysis of extracellular alginate lyase and its gene from a marine bacterial strain, Pseudoalteromonas atlantica AR06 (2010), Appl. Microbiol. Biotechnol., 86, 567-576.
[Uchimura 2010] Uchimura, K.; Miyazaki, M.; Nogi, Y.; Kobayashi, T.; Horikoshi, K. Cloning and sequencing of alginate lyase genes from deep-sea strains of Vibrio and Agarivorans and characterization of a new Vibrio enzyme (2010), Mar. Biotechnol., 12, 526-533.
[Inoue 2011] Inoue, A.; Mashino, C.; Kodama, T.; Ojima, T. Protoplast preparation from Laminaria japonica with recombinant alginate lyase and cellulase (2011), Mar. Biotechnol., 13, 256-263.
[Tang 2011] Tang, J.; Zhou, Q.; Chu, H.; Nagata, S. Characterization of alginase and elicitor-active oligosaccharides from Gracilibacillus A7 in alleviating salt stress for Brassica campestris L (2011), J. Agric. Food Chem., 59, 7896-7901.
[Tondervik 2010] Tondervik, A.; Klinkenberg, G.; Aarstad, O.; Drablos, F.; Ertesvag, H.; Ellingsen, T.; Skjak-Brak, G.; Valla, S.; Sletta, H. Isolation of mutant alginate lyases with cleavage specificity for Di-guluronic acid linkages (2010), J. Biol. Chem., 285, 35284-35292.
[Li 2011c] Li, J.; Dong, S.; Song, J.; Li, C.; Chen, X.; Xie, B.; Zhang, Y. Purification and characterization of a bifunctional alginate lyase from Pseudoalteromonas sp. SM0524 (2011), Mar. Drugs, 9, 109-123.
[Kim 2012a] Kim, H.T.; Chung, J.H.; Wang, D.; Lee, J.; Woo, H.C.; Choi, I.G.; Kim, K.H. Depolymerization of alginate into a monomeric sugar acid using Alg17C, an exo-oligoalginate lyase cloned from Saccharophagus degradans 2-40 (2012), Appl. Microbiol. Biotechnol., 93, 2233-2239.
[Lee 2012] Lee, S.I.; Choi, S.H.; Lee, E.Y.; Kim, H.S. Molecular cloning, purification, and characterization of a novel polyMG-specific alginate lyase responsible for alginate MG block degradation in Stenotrophomas maltophilia KJ-2 (2012), Appl. Microbiol. Biotechnol., 95, 1643-1653.
[Farrell 2012] Farrell, E.K.; Tipton, P.A. Functional characterization of AlgL, an alginate lyase from Pseudomonas aeruginosa (2012), Biochemistry, 51, 10259-10266.
[Kim 2012b] Kim, H.T.; Ko, H.J.; Kim, N.; Kim, D.; Lee, D.; Choi, I.G.; Woo, H.C.; Kim, M.D.; Kim, K.H. Characterization of a recombinant endo-type alginate lyase (Alg7D) from Saccharophagus degradans (2012), Biotechnol. Lett., 34, 1087-1092.
[Wang 2013] Wang, Y.; Guo, E.W.; Yu, W.G.; Han, F. Purification and characterization of a new alginate lyase from a marine bacterium Vibrio sp. (2013), Biotechnol. Lett., 35, 703-708.
[Kam 2011] Kam, N.; Park, Y.J.; Lee, E.Y.; Kim, H.S. Molecular identification of a polyM-specific alginate lyase from Pseudomonas sp. strain KS-408 for degradation of glycosidic linkages between two mannuronates or mannuronate and guluronate in alginate (2011), Can. J. Microbiol., 57, 1032-1041.
[Thomas 2013] Thomas, F.; Lundqvist, L.C.; Jam, M.; Jeudy, A.; Barbeyron, T.; Sandstroem, C.; Michel, G.; Czjzek, M. Comparative characterization of two marine alginate lyases from Zobellia galactanivorans reveals distinct modes of action and exquisite adaptation to their natural substrate (2013), J. Biol. Chem., 288, 23021-23037.
[Park 2014] Park, D.; Jagtap, S.; Nair, S.K. Structure of a PL17 family alginate lyase demonstrates functional similarities among exotype depolymerases (2014), J. Biol. Chem., 289, 8645-8655.
[Sim 2012] Sim, S.J.; Baik, K.S.; Park, S.C.; Choe, H.N.; Seong, C.N.; Shin, T.S.; Woo, H.C.; Cho, J.Y.; Kim, D. Characterization of alginate lyase gene using a metagenomic library constructed from the gut microflora of abalone (2012), J. Ind. Microbiol. Biotechnol., 39, 585-593.
[Huang 2013] Huang, L.; Zhou, J.; Li, X.; Peng, Q.; Lu, H.; Du, Y. Characterization of a new alginate lyase from newly isolated Flavobacterium sp. S20 (2013), J. Ind. Microbiol. Biotechnol., 40, 113-122.
[Sakatoku 2013] Sakatoku, A.; Tanaka, D.; Nakamura, S. Purification and characterization of an alkaliphilic alginate lyase AlgMytC from Saccharophagus sp. Myt-1 (2013), J. Microbiol. Biotechnol., 23, 872-877.
[Ravanal 2017] Ravanal, M.; Sharma, S.; Gimpel, J.; Reveco-Urzua, F.; Overland, M.; Horn, S.; Lienqueo, M. The role of alginate lyases in the enzymatic saccharification of brown macroalgae, Macrocystis pyrifera and Saccharina latissima (2017), Algal Res., 26, 287-293 .
[Badur 2015] Badur, A.H.; Jagtap, S.S.; Yalamanchili, G.; Lee, J.K.; Zhao, H.; Rao, C.V. Alginate lyases from alginate-degrading Vibrio splendidus 12B01 are endolytic (2015), Appl. Environ. Microbiol., 81, 1865-1873 .
[Han 2016] Han, W.; Gu, J.; Cheng, Y.; Liu, H.; Li, Y.; Li, F. Novel alginate lyase (Aly5) from a polysaccharide-degrading marine bacterium, Flammeovirga sp. strain MY04 effects of module truncation on biochemical characteristics, alginate degradation patterns, and oligosaccharide-yielding properties (2016), Appl. Environ. Microbiol., 82, 364-374 .
[Cheng 2017] Cheng, Y.; Wang, D.; Gu, J.; Li, J.; Liu, H.; Li, F.; Han, W. Biochemical characteristics and variable alginate-degrading modes of a novel bifunctional endolytic alginate lyase (2017), Appl. Environ. Microbiol., 83, e01608 .
[Zhu 2017] Zhu, B.; Ni, F.; Sun, Y.; Yao, Z. Expression and characterization of a new heat-stable endo-type alginate lyase from deep-sea bacterium Flammeovirga sp. NJ-04 (2017), Extremophiles, 21, 1027-1036 .
[Yu 2018] Yu, Z.; Zhu, B.; Wang, W.; Tan, H.; Yin, H. Characterization of a new oligoalginate lyase from marine bacterium Vibrio sp. (2018), Int. J. Biol. Macromol., 112, 937-942 .
[Zhu 2015] Zhu, B.; Tan, H.; Qin, Y.; Xu, Q.; Du, Y.; Yin, H. Characterization of a new endo-type alginate lyase from Vibrio sp. W13 (2015), Int. J. Biol. Macromol., 75, 330-337 .
[Zhu 2018b] Zhu, B.; Ning, L.; Jiang, Y.; Ge, L. Biochemical characterization and degradation pattern of a novel endo-type bifunctional alginate lyase AlyA from marine bacterium Isoptericola halotolerans (2018), Mar. Drugs, 16, 258 .
[Pei 2019] Pei, X.; Chang, Y.; Shen, J. Cloning, expression and characterization of an endo-acting bifunctional alginate lyase of marine bacterium Wenyingzhuangia fucanilytica (2019), Protein Expr. Purif., 154, 44-51 .
[Manns 2016] Manns, D.; Nyffenegger, C.; Saake, B.; Meyer, A. Impact of different alginate lyases on combined cellulase-lyase saccharification of brown seaweed (2016), RSC Adv., 6, 45392-45401 .
[Sim 2017] Sim, P.; Furusawa, G.; Teh, A. Functional and structural studies of a multidomain alginate lyase from Persicobacter sp. CCB-QB2 (2017), Sci. Rep., 7, 13656 .
[Zhu 2019] Zhu, B.; Ni, F.; Sun, Y.; Ning, L.; Yao, Z. Elucidation of degrading pattern and substrate recognition of a novel bifunctional alginate lyase from Flammeovirga sp. NJ-04 and its use for preparation alginate oligosaccharides (2019), Biotechnol. Biofuels, 12, 13.